Organism: Drosophila kanekoi (Fruit fly)

Member: Glycerol-3-phosphate dehydrogenase [NAD(+)], cytoplasmic, gene Gpdh1, UniProt O97463, EC 1.1.1.8
  sn-glycerol 3-phosphate + NAD(+) = dihydroxyacetone phosphate + NADH + H(+) [RHEA:11092]
  Location: Cytoplasm

Pathway: alpha-glycerophosphate cycle (phospholipid metabolism) in Drosophila kanekoi (Fruit fly).
